MalR regulon
Shewanella baltica OS155, RegPrecise 3

Biological process: Maltodextrin utilization
Effector: Maltose
Regulator family: LacI
Regulator locus tag: Sbal_2356
Regulog: MalR - Shewanellaceae
Regulator type: Transcription factor
Regulation mode: repressor
Size: 7 genes in 4 operons
Method: comparative genomics reconstruction; positions are relative to the first gene's start codon

Regulated operons:
- malZ-glcP. Sites: AGTGCATACGTATTCAAT at -312 (score 6); TCTGCATACGTATGCAGG at -163 (score 6.2). Genes: malZ (Sbal_2287): Maltodextrin glucosidase (EC 3.2.1.20); glcP (Sbal_2286): Predicted glucose transporter in maltodextrin utilization gene cluster.
- omp(Mal)-susA-amy2. Sites: CCTGCATACGTATGCAGA at -350 (score 6.2); ATTGAATACGTATGCACT at -201 (score 6). Genes: omp(Mal) (Sbal_2288): Predicted maltose-specific TonB-dependent receptor; susA (Sbal_2289): Neopullulanase (EC 3.2.1.135); amy2 (Sbal_2290): Alpha-amylase (EC 3.2.1.1).
- malT. Site: gaTGaATACGTATGtAAg at -518 (score 5.6). Genes: malT (Sbal_2347): Predicted maltose transporter MalT.
- susB. Site: GGTGAATACGTATGCAGG at -90 (score 5.9). Genes: susB (Sbal_2329): Alpha-glucosidase (EC 3.2.1.20).
